Dietary fat and fiber interact to uniquely modify global histone post-translational epigenetic programming in a rat colon cancer progression model
Dietary fat and fiber interact to uniquely modify global histone post-translational epigenetic programming in a rat colon cancer progression model. Karen Triff, et al. Int J Cancer. 2018 Sep 15;143(6):1402-1415. PMC6105390, F4

A) Representative networks of genes transcriptionally regulated in fish oil and pectin fed rats following carcinogen exposure by top ranked upstream key regulators (URs). Yellow fill represents the projected increase in UR activity. Blue fill indicates decreased gene activity (DE) and orange fill indicates increased gene activity (DE), deeper color hue indicates genes with greater |log2(FoldChange)|, and genes with FDR<0.1 are bolded. Solid lines represent direct and dashed lines represent indirect gene interaction. P-values and activity (z-scores) of URs were determined by Ingenuity Pathway Analysis of genes with p< 0.01. B) Fish oil + pectin diet transcriptionally enhanced beta-oxidation and decreased lipid metabolism associated genes during colon cancer progression. The dashed lines indicate aspects of lipid metabolism associated with a specific gene and the activation/inhibition of a biological function. Only a small subset of these genes were differentially transcribed in fish oil + cellulose fed rats following carcinogen injection, as labeled by yellow ovals.

Possible Homo sapiens genes, matched automatically to the figure's text: BMP6, CXCL10, CCL5, GJB2, SLC13A1, ABCB1, VLDLR, HLA-E, MGLL, LPCAT3, HLA-DQA1, SLC51A, EMP1, SLC22A3, ADTRP, ABCG2, AQP8, EPB41L4B, PEA15, MTTP, FABP1, SLC25A20, CTH, ALDH3A2, ARG2, PDK4, SLC27A2, ABCD3, SCD, GZMA, ACADM, DGAT2, CYP4B1, ACOT1, PEX11A, CPT1A, CAT, CPT2, PRDX6, AXIN2, HADHA, DIO1, RBP7, PYGL, DBI, NR3C1, HNF4A, PPARD, PPARA, PPARG, NR1H4, NDRG1, PLK2, NFKBIZ, ACTN2, ARNT2, BHLHE40, THEM4, PPARGC1A, ACSBG1, CYBB, LBP, SLC26A3, CADM1, PAM, NCEH1, IL1R1, CYP4F12, SRD5A1, FA2H, ACADL, SLC1A1, SLC23A2, ENTPD5, SLC9A3, MAP2K1, SSTR2, GNAI1, IFNGR1, PLA1A, CYP2C18
